Redirector: Designing Cell Factories by Reconstructing the Metabolic Objective
Redirector: Designing Cell Factories by Reconstructing the Metabolic Objective. Graham Rockwell, et al. PLoS Comput Biol. 2013 Jan;9(1):e1002882. PMC3547792, Figure 3

This optimization was run at neighborhood size 6 with flat coefficient library. Blue arrows indicate increased enzymes while the red arrows are decreased. The orange box indicates the production objective. A. Pentose phosphate pathway B. Glycolysis C. Fatty acid biosynthesis and β-oxidation.

Automatic matches of the figure's words to Homo sapiens gene names (unchecked): ACACB, NDUFAB1, GPR162, PRKG1, ACACA, FADD, ENO3, ENO2, MCAT, ENO4, ENO1
